shikimate dehydrogenase (EC 1.1.1.25): catalytic mechanism

Shikimate dehydrogenase catalyses the fourth step of the shikimate pathway, an essential aromatic biosynthesis pathway in plants and microorganisms. This enzyme belongs to the shikimate dehydrogenase family, in the superfamily of NAD(P)H-dependent oxidoreductases. The shikimate pathway is an attractive target for antifungal, antiparasite and herbicidal agents, and also for research into possible biosynthesis of hydroaromatic compounds for industrial processes.
Reference protein: Shikimate dehydrogenase (NADP(+)), aroE (Q5SJF8) of Thermus thermophilus (strain ATCC 27634 / DSM 579 / HB8)
Reaction: shikimate (CHEBI:36208) + NADP(3-) (CHEBI:58349) => 3-dehydroshikimate (CHEBI:16630) + hydron (CHEBI:15378) + NADPH(4-) (CHEBI:57783)

Catalytic residues:
- Lys64 (Lys64 in PDB 2cy0 chain A, CATH 3.40.50.10860): proton acceptor, proton donor
- Asp100 (Asp100 in PDB 2cy0 chain A, CATH 3.40.50.720): electrostatic stabiliser

Mechanism proposal 1 (rating 2 of 3): Shikimate 5-dehydrogenase catalyses the reduction of 3-dehydroshikimate to shikimate using an NADH cofactor. Lys64 acts as a general base by in the initial proton abstraction from shikimate and Asp100 facilitates the hydride transfer between shikimate and NADP+.
Step 1. Lys64 acts as a general base and abstracts a proton from the 5-hydroxyl group of shikimate. The hydride at C5 of shikimate is transferred to C4 of NADP+ in a bimolecular aromatic nucleophilic addition reaction, forming the product.
Step 2. In an inferred reaction step Lys64 is deprotonated to regenerate the native state of the enzyme.
Chemical components: inferred reaction step, overall product formed, native state of enzyme regenerated, aromatic bimolecular nucleophilic addition, cofactor used, overall reactant used, proton transfer
References: Crystal Structure of Shikimate 5-Dehydrogenase (SDH) Bound to NADP (PMID:12906831); Structures of Shikimate Dehydrogenase AroE and Its Paralog YdiB: A COMMON STRUCTURAL FRAMEWORK FOR DIFFERENT ACTIVITIES (PMID:12637497); The Crystal Structure of Shikimate Dehydrogenase (AroE) Reveals a Unique NADPH Binding Mode (PMID:12837789); The 2.3-A Crystal Structure of the Shikimate 5-Dehydrogenase Orthologue YdiB from Escherichia coli Suggests a Novel Catalytic Environment for an NAD-dependent Dehydrogenase (PMID:12624088); Crystal structures of shikimate dehydrogenase AroE from Thermus thermophilus HB8 and its cofactor and substrate complexes: insights into the enzymatic mechanism. (PMID:17825835); Structural and biochemical analyses of shikimate dehydrogenase AroE from Aquifex aeolicus: implications for the catalytic mechanism. (PMID:17649975); Structural and mechanistic analysis of a novel class of shikimate dehydrogenases: evidence for a conserved catalytic mechanism in the shikimate dehydrogenase family. (PMID:21846128); Site-directed mutagenesis of the active site region in the quinate/shikimate 5-dehydrogenase YdiB of Escherichia coli. (PMID:15596430)
